ZNRF1
Type: protein
Organism: Homo sapiens
Identifier: Q8ND25
Protein name: E3 ubiquitin-protein ligase ZNRF1

Curated causal relations that act on it:
EGFR (Epidermal growth factor receptor) up-regulates the activity of ZNRF1 by phosphorylation at Tyr103 (TYAHGNGyQETGGGH).
  Evidence (PMID 26572619; Homo sapiens): Together, these results demonstrate that EGFR-dependent phosphorylation of ZNRF1 at Y103 promotes degradation of AKT and resultant activation of GSK3β, which mediates oxidative stress–induced neuronal apoptosis ( xref ).

Ub:E2 (complex: E2 conjugating enzyme, Ubiquitin) up-regulates the activity of ZNRF1 by ubiquitination.
  Evidence (PMID 34199813; Homo sapiens): The ubiquitination process is mediated sequentially by three classes of enzymes consisting of a Ub-activating enzyme E1, a Ub-conjugating enzyme E2, and a Ub ligase E3. Ub is first activated by E1 in an adenosine 5′-triphosphate (ATP)-dependent manner t